MNXR173358: beta-Alanyl-L-arginine hydrolase

Reaction: beta-alanine + D-arginine = beta-alanyl-L-arginine + H2O
Mass and charge balanced.
EC numbers: 3.4.13.4 (Xaa-Arg dipeptidase)

The same reaction in each source database:
- ModelSEED rxn15437 (beta-Alanyl-L-arginine hydrolase; R03935): H2O + beta-Alanyl-L-arginine = beta-Alanine + D-Arginine
